USP13 in physiology and diseases
Role of USP13 in physiology and diseases. Qian Wang, et al. Front Mol Biosci. 2022;9:977122. PMC9515447, F4

USP13 in infection. USP13 stabilized STAT1 to suppress DEN2. The removal of K27 linked polyubiquitin chain of STING by USP13 hindered the recruitment of TBK1 to STING, leading to reduction of IFN production. The NSP13 of SARS-COV-2 could hijack USP13 to stabilize itself and the binding of NSP13 with TBK1 prevented MAVS-TBK1 signaling pathway. Green arrow indicates promotion; Red capped line represents inhibition.

Text mining of the figure suggests these Homo sapiens genes: TBK1, USP13, STAT1, MAVS
